CDK18 (Homo sapiens): relations recorded in PhosphoSitePlus

CDK18 controls phosphorylation of RB1 [PMID 1756735, 8626527, 9190208, 9315635, 10069453, 10962560 and 122 more].